Targeted transcriptomic analysis
Combined Metabolomics and Transcriptomics Approaches to Assess the IL-6 Blockade as a Therapeutic of ALS: Deleterious Alteration of Lipid Metabolism. Franck Patin, et al. Neurotherapeutics. 2016 Oct;13(4):905-917. PMC5081117, Fig. 6

Targeted transcriptomic analysis. (A) Heat map of 69 genes related to amino acids metabolism. Up- or down-pointing arrows indicate genes differentially expressed between MR16-1 treated and untreated mutant superoxide dismutase 1 (mSOD1) mice. Scaled expression values are color-coded according to the legend on the left. (B) Diagrammatic representation of dysregulated metabolites (Δ), genes (□), and metabolic pathway (○) in MR16-1-treated mSOD1 mice compared with untreated mice. Arrows connect metabolites to genes, genes to pathway, or metabolites to pathway. Dotted lines connect metabolites involved in a reaction catalysed by an enzyme not schematized. All nodes from this network were sized accordingly to their stress centrality value in the network, calculated using NetworkAnalyzer plugin for Cytoscape

Automatic matches of the figure's words to Homo sapiens gene names (unchecked): DAO, ACMSD, LDHA, CKB, AHCY, ENOPH1, EHHADH, IDO1, KYNU, HAAO, TDO2, APIP, MTR, AMD1, CAD, SAT1, MTAP, CAT, LAP3, GATM, AADAT, BHMT, AGMAT, AANAT, NIT2, ACY1, HMGCL, ASL, OAT, DBT, ALDH18A1, AUH, BCAT2, PPAT, GOT2, PDHB
